EC 1.3.1.58: 2,3-dihydroxy-2,3-dihydro-p-cumate dehydrogenase

Reaction catalysed:
- (2R,3S)-2,3-dihydroxy-2,3-dihydro-p-cumate + NAD(+) = 2,3-dihydroxy-p-cumate + NADH + H(+)
Other names: biphenyl-2,3-dihydro-2,3-diol dehydrogenase
Comments:
- Involved in the p-cymene and p-cumate degradation pathways in Pseudomonas putida.
Class: Oxidoreductases (EC 1.-.-.-) > Acting on the CH-CH group of donors (EC 1.3.-.-) > With NAD(+) or NADP(+) as acceptor (EC 1.3.1.-)
Rhea reactions: (2R,3S)-2,3-dihydroxy-2,3-dihydro-p-cumate + NAD(+) = 2,3-dihydroxy-p-cumate + NADH + H(+) (RHEA:23772)
Pathways recorded on its proteins:
- Aromatic compound metabolism; p-cumate degradation; acetaldehyde and pyruvate from p-cumate (2)

Swiss-Prot proteins (2 in 2 organisms):
- Pseudomonas putida (Arthrobacter siderocapsulatus): cmtB (P0C622)
- Pseudomonas putida (strain ATCC 700007 / DSM 6899 / JCM 31910 / BCRC 17059 / LMG 24140 / F1): cmtB (A5W4G5)
